(6E)-8-(4-hydroxy-6-methoxy-7-methyl-3-oxo-1,3-dihydro-2-benzofuran-5-yl)-(3R)-hydroxy-2,6-dimethyloct-6-enoyl-CoA (cpd39367) in ModelSEED biochemistry

formula C41H56N7O22P3S, charge -4; SMILES COc1c(C)c2c(c(O)c1C/C=C(\C)CC[C@@H](O)C(C)C(=O)SCCNC(=O)CCNC(=O)[C@H](O)C(C)(C)COP(=O)([O-])OP(=O)([O-])OC[C@H]1O[C@@H](n3cnc4c(N)ncnc43)[C@H](O)[C@@H]1OP(=O)([O-])[O-])C(=O)OC2; InChIKey LPOJLZMDWMNADL-CDWCRHLESA-J

Synonyms: 3R-OH-MFDHMP-5C-CoA(4-); 4-[(6E,3R)-hydroxy-2,6-dimethyl-octenoyl-CoA]-5-O-methyl-3-hydroxy-6-methyl-phthalide(4-)

ChEBI 167866

Consumed in:
- (6E)-8-(4-hydroxy-6-methoxy-7-methyl-3-oxo-1,3-dihydro-2-benzofuran-5-yl)-(3R)-hydroxy-2,6-dimethyloct-6-enoyl-CoA <=> H2O + (2E,6E)-8-(4-hydroxy-6-methoxy-7-methyl-3-oxo-1,3-dihydro-2-benzofuran-5-yl)-2,6-dimethylocta-2,6-dienoyl-CoA (rxn56268)
- NAD + (6E)-8-(4-hydroxy-6-methoxy-7-methyl-3-oxo-1,3-dihydro-2-benzofuran-5-yl)-(3R)-hydroxy-2,6-dimethyloct-6-enoyl-CoA <=> NADH + H+ + (6E)-8-(4-hydroxy-6-methoxy-7-methyl-3-oxo-1,3-dihydro-2-benzofuran-5-yl)-3-oxo-2,6-dimethyloct-6-enoyl-CoA (rxn56269)